indirubin
Homo sapiens, Comparative Toxicogenomics Database, MeSH C027185

Indirubin results in decreased expression of mRNA:
- ACADSB, ARF4, CCT4, CDH2, CDK1, CLK1, COPS2, E2F1, HSBP1, HSPD1, HSPH1, IL1R1, ILF2, ITGB1, MGST2, MSH2, SEPTIN2, SLC2A2, TCF12, TOP1, TOP2A (PMID 15056799)

Indirubin results in increased expression of mRNA:
- CCN1, CYP19A1, CYP1A2, GSTP1, IGFBP1, NPC1 (PMID 15056799)
- CYP1A1, CYP1B1 (PMID 14637189)

Indirubin results in increased activity of protein:
- AHR, ARNT (PMID 12972062)
- CYP1A1 (PMID 14637189)
- SPI1 (PMID 16115123)

Indirubin results in increased expression of protein:
- CSF3R, CXCR1, ITGB2, NCF1 (PMID 16115123)

Indirubin binds to protein:
- AHR (PMID 15056799)

Indirubin results in decreased activity of protein:
- CDK2 (PMID 16115123)

Indirubin results in increased secretion of protein:
- CXCL8 (PMID 16115123)

Indirubin results in decreased expression of protein:
- IFNG (PMID 11134660)

Interactions in context:
- indirubin binds to and results in increased activity of AHR protein (PMID 11425848, 15001395, 19299563)
- [arsenic disulfide co-treated with indirubin] results in increased expression of and results in increased cleavage of BAX protein (PMID 25789073)
- [arsenic disulfide co-treated with indirubin] results in increased expression of BAX mRNA (PMID 25789073)
- [arsenic disulfide co-treated with indirubin] results in decreased expression of BCL2 mRNA (PMID 25789073)
- [arsenic disulfide co-treated with indirubin] results in increased expression of CASP3 mRNA (PMID 25789073)
- indirubin inhibits the reaction [[CD40LG protein co-treated with IL4 protein] results in increased expression of IGHE mRNA] (PMID 38526216)
- indirubin inhibits the reaction [[CD40LG protein co-treated with IL4 protein] results in increased expression of IGHG2 mRNA] (PMID 38526216)
- indirubin inhibits the reaction [[CD40LG protein co-treated with IL4 protein] results in increased expression of IGHG3 mRNA] (PMID 38526216)
- indirubin inhibits the reaction [[CD40LG protein co-treated with IL4 protein] results in increased expression of IGHG4 mRNA] (PMID 38526216)
- indirubin inhibits the reaction [CDK2 protein results in increased phosphorylation of RB1 protein] (PMID 16115123)
- CYP1A1 protein results in increased metabolism of indirubin (PMID 14637189, 15056799)
- indirubin binds to and results in decreased activity of CYP1A1 protein (PMID 15056799)
- indirubin inhibits the reaction [Tetrachlorodibenzodioxin results in increased activity of CYP1A1 protein] (PMID 18493746)
- CYP1B1 protein results in increased metabolism of indirubin (PMID 14637189)

Effects on cell and tissue processes:
- [indirubin co-treated with arsenic disulfide] results in increased apoptotic process, in B-Lymphocytes, Cell Line, Tumor (PMID 25789073)
- [indirubin co-treated with arsenic disulfide] results in decreased cell population proliferation, in B-Lymphocytes, Cell Line, Tumor (PMID 25789073)
- indirubin inhibits the reaction [[CD40LG protein co-treated with IL4 protein] results in increased IgG immunoglobulin complex, circulating], in B-Lymphocytes, Cell Line, Tumor (PMID 38526216)
- indirubin affects the reaction [[CD40LG protein co-treated with IL4 protein] affects regulation of isotype switching to IgG isotypes], in B-Lymphocytes, Cell Line, Tumor (PMID 38526216)
